# NCOA3, nuclear receptor coactivator 3 (Homo sapiens)

Lipid-related gene in the LIPID MAPS Proteome Database (LMP006032). Gene ID 8202. UniProt Q9Y6Q9, Q59EE8.

Synonyms: ACTR; AIB-1; AIB1; CAGH16; CTG26; KAT13B; RAC3; SRC-3; SRC3; TNRC14; TNRC16; TRAM-1; bHLHe42; pCIP
Map Location: 20q12
Summary: The protein encoded by this gene is a nuclear receptor coactivator that interacts with nuclear hormone receptors to enhance their transcriptional activator functions. The encoded protein has histone acetyltransferase activity and recruits p300/CBP-associated factor and CREB binding protein as part of a multisubunit coactivation complex. This protein is initially found in the cytoplasm but is translocated into the nucleus upon phosphorylation. Several transcript variants encoding different isoforms have been found for this gene. In addition, a polymorphic repeat region is found in the C-terminus of the encoded protein. [provided by RefSeq, Mar 2010]
Similarity: Contains 1 basic helix-loop-helix (bHLH) domain.
Similarity: Contains bHLH (basic helix-loop-helix) domain.
KEGG pathways: Thyroid hormone signaling pathway
Reactome pathways: PPARA activates gene expression; Transcriptional regulation of white adipocyte differentiation
GO function: histone acetyltransferase activity (IEA); ligand-dependent nuclear receptor transcription coactivator activity (IEA); signal transducer activity (IEA)
GO process: regulation of transcription, DNA-templated (IEA); transcription, DNA-templated (IEA)
GO component: nucleus (IEA)
Domains: Domain of unknown function DUF1518; Myc-type, basic helix-loop-helix (bHLH) domain; Nuclear receptor coactivator; Nuclear receptor coactivator 3; Nuclear receptor coactivator Src-1; Nuclear receptor coactivator, Ncoa-type, interlocking; Nuclear receptor coactivator, interlocking; PAS domain; PAS_fold; Steroid receptor coactivator